Pathway: tRNA-queuosine biosynthesis
Organism: Methylococcus capsulatus (strain ATCC 33009 / NCIMB 11132 / Bath)

Class: tRNA modification

Member: S-adenosylmethionine:tRNA ribosyltransferase-isomerase, gene queA (MCA0688), UniProt Q60AZ8, EC 2.4.99.17
  7-aminomethyl-7-carbaguanosine(34) in tRNA + S-adenosyl-L-methionine = epoxyqueuosine(34) in tRNA + adenine + L-methionine + 2 H(+) [RHEA:32155]
  Location: Cytoplasm
  Function: Transfers and isomerizes the ribose moiety from AdoMet to the 7-aminomethyl group of 7-deazaguanine (preQ1-tRNA) to give epoxyqueuosine (oQ-tRNA).
  Evidence for the pathway: by sequence model
Member: NADPH-dependent 7-cyano-7-deazaguanine reductase, gene queF (MCA2441), UniProt Q604U5, EC 1.7.1.13
  7-aminomethyl-7-carbaguanine + 2 NADP(+) = 7-cyano-7-carbaguanine + 2 NADPH + 3 H(+) [RHEA:13409]
  Location: Cytoplasm
  Evidence for the pathway: by sequence model
